Atrazine degradation in Pseudonocardia dioxanivorans (strain ATCC 55486 / DSM 44775 / JCM 13855 / CB1190)

Class: Xenobiotic degradation

Sub-pathway: biuret from cyanurate
Step 1 of 1: Cyanuric acid amidohydrolase, gene Psed_3188, UniProt F4CUJ4, EC 3.5.2.15
  cyanurate + H2O = 1-carboxybiuret + H(+) [RHEA:70363] PMID:28235873
  Regulation: Inhibited by barbituric acid.
  Evidence for the pathway: by sequence model
